isobutyric acid
Rattus norvegicus, Comparative Toxicogenomics Database, MeSH C020380

Effects on cell and tissue processes:
- [Triclosan affects metabolic process] which results in decreased abundance of isobutyric acid, in Cecum (PMID 38052405)
